glutaryl-[acp]-methyl-ester:NADP+ oxidoreductase
KEGG reaction R10118

[Equation]
Enoylglutaryl-[acp] methyl ester + NADPH + H+ <=> Glutaryl-[acp] methyl ester + NADP+

[Compounds]
* NADPH (C00005, C21H30N7O17P3)
* NADP+ (C00006, C21H29N7O17P3)
* H+ (C00080, H)
* Enoylglutaryl-[acp] methyl ester (C20374, C6H7O3SR)
* Glutaryl-[acp] methyl ester (C20375, C6H9O3SR)

[Substrate-product pairs]
* NADPH / NADP+ (RC00001)
* Enoylglutaryl-[acp] methyl ester / Glutaryl-[acp] methyl ester (RC00052)

[Pathways]
* Biotin metabolism (map00780)
* Metabolic pathways (map01100)
* Biosynthesis of cofactors (map01240)

[Modules]
* Pimeloyl-ACP biosynthesis, BioC-BioH pathway, malonyl-ACP => pimeloyl-ACP (M00572)

[Enzymes]
* enoyl-[acyl-carrier-protein] reductase (NADPH, Si-specific) (EC 1.3.1.10)

[Orthologs]
* enoyl-[acyl-carrier protein] reductase I (fabI, K00208): Arabidopsis MOD1; E. coli fabI
